Pathway figure: Schematic diagram illustrating the role of hepatic AMPK in regulating lipogenesis and lipolysis
Paper: New Insights into AMPK, as a Potential Therapeutic Target in Metabolic Dysfunction-Associated Steatotic Liver Disease and Hepatic Fibrosis. Haeun An, et al. Biomol Ther (Seoul). 2025 Jan 1;33(1). PMC11704404, F1
Automatic matches of the figure's words to Homo sapiens gene names (unchecked): MTOR, SIRT1, ACCS, FASN

Caption: Schematic diagram illustrating the role of hepatic AMPK in regulating lipogenesis and lipolysis. Hepatic AMPK acts as a critical energy sensor and regulator of lipid metabolism by inhibiting lipogenesis and promoting fatty acid oxidation (FAO). It is activated by main upstream kinases, TAK1, CaMKK2 and LKB1, in response to the increased intracellular calcium concentration and energy state. Upon activation, AMPK inhibits its key substrates, acetyl-CoA carboxylase 1 (ACC1) and acetyl-CoA carboxylase 2 (ACC2). ACC1 catalyzes the conversion of acetyl-CoA to malonyl-CoA in the cytosol, driving de novo lipogenesis (DNL), while ACC2 inhibits FAO by regulating malonyl-CoA levels and controlling CPT1 at the mitochondrial membrane. AMPK suppresses lipogenesis by inhibiting ACC and its upstream transcriptional regulators, including mTOR, LXRs, and SREBP1c. This action reduces lipid accumulation in the liver. Additionally, AMPK enhances FAO by activating key pathways, including SIRT1 and PGC-1α. SIRT1 is upregulated by an increased NAD+/NADH ratio, which is influenced by AMPK and CPT1. AMPK also boosts SIRT1 activity by increasing NAMPT levels, which further enhances NAD+ synthesis. Moreover, SIRT1 can reciprocally activate AMPK both directly and indirectly by promoting the translocation of LKB1, creating a positive feedback loop that reinforces AMPK activity and lipid metabolism regulation. AMP-activated Protein Kinase, AMPK; TGF-β-activated kinase 1, TAK1; Calmodulin-dependent protein kinase kinase-β, CAMKK-β; Liver Kinase B1, LKB1; Carnitine Palmitoyl Transferase 1, CPT1; Mammalian Target of Rapamycin, mTOR; Liver X Receptors, LXRs; Sterol Regulatory Element-Binding Protein-1c, SREBP1c; Silent Information Regulator 1, SIRT1
